(2Z,4Z)-2-hydroxy-6-oxonona-2,4-dienoic acid (cpd24202) in ModelSEED biochemistry

formula C9H11O4, charge -1, mass 184.0; SMILES CCCC(=O)/C=C\C=C(/O)C(=O)[O-]; InChIKey XUNCLPUITPERRV-NIOMPZRHSA-M

Synonyms: 2-Hondo; 2-hydroxy-6-oxo-nona-2,4-dienoate

MetaCyc CPD-14149

Formed in:
- O2 + 1,2-benzenediol, 3-propyl- => H+ + (2Z,4Z)-2-hydroxy-6-oxonona-2,4-dienoic acid (rxn23426, EC 1.13.11.-)
Consumed in:
- H2O + (2Z,4Z)-2-hydroxy-6-oxonona-2,4-dienoic acid => H+ + Butyrate + 2-keto-4-pentenoate (rxn23428, EC 3.7.1.-)
- H2O + (2Z,4Z)-2-hydroxy-6-oxonona-2,4-dienoic acid => H+ + Butyrate + (2Z)-2-hydroxypenta-2,4-dienoate (rxn45696)